Ethinyl Estradiol
Chironomus riparius, Comparative Toxicogenomics Database, MeSH D004997

Ethinyl Estradiol results in increased activity of protein:
- CAT (PMID 17055578)
